Reaction: S-Adenosyl-L-methionine + Phosphodimethylethanolamine <-> S-Adenosyl-L-homocysteine + Choline phosphate (SABIO-RK)
Pathways: Glycerophospholipid metabolism
KEGG Reaction: R06869
MetaNetX Reaction: MNXR105386
Rhea Reaction: 25325
MetaCyc Reaction: RXN-5643

Caenorhabditis elegans: phosphoethanolamine N-methyltransferase (EC 2.1.1.103), pmt-2 (Q22993). Source: Defining the role of phosphomethylethanolamine N-methyltransferase from Caenorhabditis elegans in phosphocholine biosynthesis by biochemical and kinetic analysis (PMID 16681378).
  Phosphodimethylethanolamine + S-Adenosyl-L-methionine => Choline phosphate + S-Adenosyl-L-homocysteine; rate law Michaelis-Menten; recombinant; pH 8, 30 °C; concentration(unknown compound) 0.005 mg/ml, kcat 8.233 ± 0.5333 s^-1, kcat/Km(S-Adenosyl-L-methionine) 2.94e+04 M^-1 s^-1, concentration(S-Adenosyl-L-methionine) 1.5e-05 to 0.0025 M, Km(S-Adenosyl-L-methionine) 0.00027 ± 6e-05 M, concentration(Phosphodimethylethanolamine) 0.01 M
  Phosphodimethylethanolamine + S-Adenosyl-L-methionine => S-Adenosyl-L-homocysteine + Choline phosphate; rate law Michaelis-Menten; recombinant; pH 8, 30 °C; Km(Phosphodimethylethanolamine) 0.00119 ± 0.00012 M, concentration(Phosphodimethylethanolamine) 0.00025 to 0.02 M, kcat/Km(Phosphodimethylethanolamine) 8220 M^-1 s^-1, kcat 9.783 ± 0.2667 s^-1, concentration(unknown compound) 0.005 mg/ml, concentration(S-Adenosyl-L-methionine) 0.0025 M
  Phosphodimethylethanolamine + S-Adenosyl-L-methionine => S-Adenosyl-L-homocysteine + Choline phosphate
  Phosphodimethylethanolamine + S-Adenosyl-L-methionine => Choline phosphate + S-Adenosyl-L-homocysteine; rate law Competitive product inhibition; recombinant; pH 8, 30 °C; Km(S-Adenosyl-L-methionine) 0.00027 ± 6e-05 M, kcat 8.233 ± 0.5333 s^-1, concentration(S-Adenosyl-L-methionine) 1.5e-05 to 0.0025 M, concentration(S-Adenosyl-L-homocysteine) 0 to 0.0005 M, concentration(Phosphodimethylethanolamine) 0.01 M, concentration(unknown compound) 0.005 mg/ml, Ki(S-Adenosyl-L-homocysteine) 9.8e-06 ± 1.2e-06 M
  Phosphodimethylethanolamine + S-Adenosyl-L-methionine => Choline phosphate + S-Adenosyl-L-homocysteine; rate law Competitive product inhibition; recombinant; pH 8, 30 °C; concentration(unknown compound) 0.005 mg/ml, concentration(S-Adenosyl-L-methionine) 1.5e-05 to 0.0025 M, concentration(Choline phosphate) 0 to 0.006 M, kcat 8.233 ± 0.5333 s^-1, concentration(Phosphodimethylethanolamine) 0.01 M, Ki(Choline phosphate) 0.00196 ± 0.00021 M, Km(S-Adenosyl-L-methionine) 0.00027 ± 6e-05 M
  S-Adenosyl-L-methionine + Phosphodimethylethanolamine => Choline phosphate + S-Adenosyl-L-homocysteine; rate law Competitive product inhibition; recombinant; pH 8, 30 °C; concentration(S-Adenosyl-L-methionine) 0.0025 M, concentration(Choline phosphate) 0 to 0.006 M, Ki(Choline phosphate) 0.00154 ± 0.000268 M, Km(Phosphodimethylethanolamine) 0.00119 ± 0.00012 M, kcat 9.783 ± 0.2667 s^-1, concentration(unknown compound) 0.005 mg/ml, concentration(Phosphodimethylethanolamine) 0.00025 to 0.02 M
  Phosphodimethylethanolamine + S-Adenosyl-L-methionine => Choline phosphate + S-Adenosyl-L-homocysteine; rate law Noncompetitive product inhibition; recombinant; pH 8, 30 °C; Ki(Choline phosphate) 1.26e-05 ± 1.4e-06 M, kcat 9.783 ± 0.2667 s^-1, Ki(Choline phosphate) 8.4e-06 ± 1.7e-06 M, concentration(Choline phosphate) 0 to 0.006 M, concentration(S-Adenosyl-L-methionine) 0.0025 M, concentration(unknown compound) 0.005 mg/ml, Km(Phosphodimethylethanolamine) 0.00119 ± 0.00012 M, concentration(Phosphodimethylethanolamine) 0.00025 to 0.02 M
  S-Adenosyl-L-methionine + Phosphodimethylethanolamine => S-Adenosyl-L-homocysteine + Choline phosphate